# (5S)-5-amino-3-oxohexanoate:acetyl-CoA ethylamine transferase
KEGG reaction R10564

Equation
(S)-5-Amino-3-oxohexanoic acid + Acetyl-CoA <=> L-3-Aminobutyryl-CoA + Acetoacetate

Compounds
- Acetyl-CoA (C00024, C23H38N7O17P3S)
- Acetoacetate (C00164, C4H6O3)
- (S)-5-Amino-3-oxohexanoic acid (C03656, C6H11NO3)
- L-3-Aminobutyryl-CoA (C05231, C25H43N8O17P3S)

Substrate-product pairs
- (S)-5-Amino-3-oxohexanoic acid / L-3-Aminobutyryl-CoA (RC02728)
- Acetoacetate / (S)-5-Amino-3-oxohexanoic acid (RC03199)

Pathways
- Lysine degradation (map00310)
- Metabolic pathways (map01100)

Enzymes
- (5S)-5-amino-3-oxohexanoate:acetyl-CoA ethylamine transferase (EC 2.3.1.247)

Orthologs
- 3-keto-5-aminohexanoate cleavage enzyme (kce, K18013)

Cross-references
- RHEA: 31558
